CRYL1: innate immunity interactions
Curated in InnateDB. Organism: Homo sapiens.

CRYL1 interacts with ELAVL1 (physical association; CRYL1 rna). anti bait coimmunoprecipitation, epithelial cell, cervical cancer cell line, PMID 19322201